Schematic model of potential silibinin effects on the Cdk4 pathway in controlling tumor formation
Chemoprevention utility of silibinin and Cdk4 pathway inhibition in Apc−/+ mice. Baktiar O Karim, et al. BMC Cancer. 2013;13:157-157. PMC3618006, F9

Schematic model of potential silibinin effects on the Cdk4 pathway in controlling tumor formation. Blockade of Cdk4 pathway (cyclin D1, Cdk4 activity, and pRb) and inhibition of cell cycle entry.

Automatic matches of the figure's words to Homo sapiens gene names (unchecked): E2F7, CDK4, CCND1, E2F6, E2F1, E2F3, E2F2, E2F8, E2F4, E2F5
